Target family: Type VIII RTKs: ROR family
Class: catalytic receptor

Members:
- receptor tyrosine kinase like orphan receptor 1: ROR1 (ROR family WNT receptor 1)
- receptor tyrosine kinase like orphan receptor 2: ROR2 (ROR family WNT receptor 2)